Organism: Homo sapiens
Source: CollecTRI2
Regulator class: DNA-binding transcription factor
Content: signed links from curated resources and from text mining of abstracts (ExTRI2); counts in brackets are statements of an increase or a decrease

Activated targets (14):
- TFAM (transcription factor A, mitochondrial): ExTRI2; PMID 34422794
- NPAS2 (neuronal PAS domain protein 2): ExTRI2; PMID 31308426
- GJA1 (gap junction protein alpha 1): ExTRI2; PMID 23201262
- PPARGC1A (PPARG coactivator 1 alpha): ExTRI2; PMID 34422794
- CLOCK (clock circadian regulator): ExTRI2; PMID 21479263, 22460952
- PFN2 (profilin 2): ExTRI2; PMID 29773903
- SREBF1 (sterol regulatory element binding transcription factor 1): ExTRI2, NTNU Curated (5 up, 0 down); PMID 19682428
- PTK2 (protein tyrosine kinase 2): ExTRI2; PMID 29773903
- NRF1 (nuclear respiratory factor 1): ExTRI2; PMID 34422794
- RAC1 (Rac family small GTPase 1): ExTRI2; PMID 29773903
- AKT1 (AKT serine/threonine kinase 1): ExTRI2; PMID 28223222
- CDC42 (cell division cycle 42): ExTRI2; PMID 29773903
- VIM (vimentin): ExTRI2; PMID 32440156
- CDH2 (cadherin 2): ExTRI2; PMID 32440156

Repressed targets (19):
- PNPLA2 (patatin like domain 2, triacylglycerol lipase): ExTRI2 (0 up, 2 down); PMID 32777979
- MMP9 (matrix metallopeptidase 9): ExTRI2; PMID 31642229
- MYOG (myogenin): ExTRI2; PMID 8836172
- BMAL1 (basic helix-loop-helix ARNT like 1): ExTRI2, SIGNOR (2 up, 8 down); PMID 24577401, 18454201, 23221024, 31308426, 26692477, 29474860, 31585206, 16267379 and 2 more
- IL17A (interleukin 17A): ExTRI2; PMID 34628169
- NAMPT (nicotinamide phosphoribosyltransferase): ExTRI2; PMID 35036997
- ECM1 (extracellular matrix protein 1): ExTRI2; PMID 31642229
- CDKN1A (cyclin dependent kinase inhibitor 1A): ExTRI2; PMID 8836172
- MYCN (MYCN proto-oncogene, bHLH transcription factor): ExTRI2, NTNU Curated (1 up, 2 down); PMID 9121434
- SREBF2 (sterol regulatory element binding transcription factor 2): ExTRI2; PMID 28213272
- NFIL3 (nuclear factor, interleukin 3 regulated): ExTRI2; PMID 35036997
- MMP2 (matrix metallopeptidase 2): ExTRI2; PMID 31642229
- HMGCR (3-hydroxy-3-methylglutaryl-CoA reductase): ExTRI2; PMID 28213272
- CTNNB1 (catenin beta 1): ExTRI2; PMID 32440156
- NR1D1 (nuclear receptor subfamily 1 group D member 1): ExTRI2, NTNU Curated (1 up, 5 down); PMID 19682428, 9482666, 24477332
- AFP (alpha fetoprotein): ExTRI2, NTNU Curated (1 up, 1 down); PMID 11058961
- APOC3 (apolipoprotein C3): ExTRI2, GEREDB, NTNU Curated (0 up, 7 down); PMID 17996965, 17892483, 12021280
- CD86 (CD86 molecule): ExTRI2; PMID 32439175
- CDH1 (cadherin 1): ExTRI2 (0 up, 2 down); PMID 32440156, 31642229

Targets with no sign in the literature, given a positive sign by the database's default rules (9):
- AXL (AXL receptor tyrosine kinase): ExTRI2; PMID 29773903
- CCNA2 (cyclin A2): ExTRI2; PMID 33599915
- CHKA (choline kinase alpha): ExTRI2; PMID 26125130
- CYP7A1 (cytochrome P450 family 7 subfamily A member 1): NTNU Curated; PMID 17660447
- DDX6 (DEAD-box helicase 6): ExTRI2; PMID 25945798
- NUCLEOLIN (nucleolin multifunctional protein): ExTRI2; PMID 25945798
- RET (ret proto-oncogene): ExTRI2; PMID 29773903
- SEZ6 (seizure related 6 homolog): ExTRI2; PMID 33599915
- TP53 (tumor protein p53): ExTRI2; PMID 35381145

Regulator: NR1D2 (nuclear receptor subfamily 1 group D member 2)
